# 5beta-Dihydrotestosterone
KEGG compound C05293

Properties
Formula: C19H30O2
Exact mass: 290.2246
Mol weight: 290.44

Reactions
5beta-Dihydrotestosterone + NADP+ <=> Testosterone + NADPH + H+ (R02498, EC 1.3.1.3)

Pathways
Steroid hormone biosynthesis (map00140)

Classification
Lipids > ST  Sterol lipids > ST02 Steroids > ST0202 C19 steroids (androgens) and derivatives

Cross-references
CAS: 571-22-2
PubChem: 7677
ChEBI: 2150
LIPIDMAPS: LMST02020069
PDB-CCD: BDT[PDBj]
NIKKAJI: J16.844K
